Text mining of the figure suggests these Homo sapiens genes: APC, NEDD4L, TRIM29, CDH1, VHL, G6PD, TRIM63, RFFL, FBXW7, PINK1, FASN, GATA4, USP25, TRAF6, SMURF1, USP22, CYLD, SIRT1, TRIM13

Caption: The role of podocytes, renal tubular epithelial cells, and glomerular mesangial cells in DKD. A.| High hyperglycemia stimulated the expression of Trim63 and VHL, which enhanced substrate ubiquitination and promoted podocyte apoptosis. The E3 ligase APC/C is inhibited by an increase in MAD2B level, which results in podocyte apoptosis. Both Trim29 and NEDD4L enhanced substrate ubiquitination degradation triggered the NF-κB signaling pathway and resulted in podocyte pyroptosis and inflammation, respectively. B.| Under the influence of elevated glucose, RTECs undergo EMT induced by TIPE1 and the E3 ligases Parkin and RFFL. Reduced FBXW7 expression raises substrate content, which in turn raises the activity of important lipid metabolism enzymes and causes abnormal lipid buildup in RTECs. C.| Deubiquitinase USP25 and CYLD can inhibit the NF-κB and MAPK signaling pathways caused by AGEs-RAGE, and inhibit the inflammatory response of GMCs. USP22, Trim13, and Smurf1 can cause extracellular matrix aggregation and promote renal fibrosis
Paper: The roles of the ubiquitin-proteasome system in renal disease. Danqin Lu, et al. Int J Med Sci. 2025;22(8). PMC11983301, F2
Pathway figure: Podocytes, renal tubular epithelial cells, and glomerular mesangial cells in DKD
